Automatic matches of the figure's words to Homo sapiens gene names (unchecked): PRRT2, PRKCA, PRKCB, PRKCD, PRKCE, PRKCG, PRKCH, PRKCI, PRKCQ, PRKCZ, PRKD3, STK11, PRKAA1, PRKAA2, PRKAB1, PRKAB2, PRKAG1, PRKAG2, PRKAG3, EPHB2, MAPK1, MAPK3, SYK, SRC, FGR, FYN, YES1, PTK2, ACTA1, ACTA2, ACTB, ACTC1, ACTG1, ACTG2

Caption: PKC can activate LKB1/AMPK, leading to phosphorylation and activation of Syk, then Src and FAK subsequently. PKC-dependent ERK activation induces a coordinated signal for cytoskeleton rearrangement and cell adhesion.
Paper: PKC-Dependent Human Monocyte Adhesion Requires AMPK and Syk Activation. Mei-Ying Chang, et al. PLoS One. 2012;7(7):e40999. PMC3405105, F7
Pathway figure: PKC-Dependent Human Monocyte Adhesion Requires AMPK and Syk Activation
